Reaction: (10E,12Z,15Z)-(9S)-Hydroperoxyoctadeca-(10,12,15)-trienoate <-> H2O + Epoxide (SABIO-RK)
MetaNetX Reaction: MNXR130221

Arabidopsis thaliana: hydroperoxide dehydratase (EC 4.2.1.92), CYP74A (Q96242). Source: Allene oxide synthase from Arabidopsis thaliana (CYP74A1) exhibits dual specificity that is regulated by monomer-micelle association (PMID 16831431).
  - (10E,12Z,15Z)-(9S)-Hydroperoxyoctadeca-(10,12,15)-trienoate => H2O + Epoxide; recombinant; pH 6.5, 25 °C; kcat 3.2 ± 0.1 s^-1, Km((10E,12Z,15Z)-(9S)-Hydroperoxyoctadeca-(10,12,15)-trienoate) 1.05e-05 ± 1.5e-06 M, kcat/Km((10E,12Z,15Z)-(9S)-Hydroperoxyoctadeca-(10,12,15)-trienoate) 3e+05 M^-1 s^-1
  - (10E,12Z,15Z)-(9S)-Hydroperoxyoctadeca-(10,12,15)-trienoate => Epoxide + H2O; recombinant; pH 6.5, 25 °C; kcat/Km((10E,12Z,15Z)-(9S)-Hydroperoxyoctadeca-(10,12,15)-trienoate) 2e+05 M^-1 s^-1, Km((10E,12Z,15Z)-(9S)-Hydroperoxyoctadeca-(10,12,15)-trienoate) 5.84e-05 ± 7.9e-06 M, kcat 11 ± 1 s^-1